One subsystem of Published model iRS1597, a genome-scale metabolic model of Arabidopsis thaliana: 9 reactions and 22 genes.
The model file names no subsystems; reactions are grouped by the subsystem or pathway that their identifiers have in BiGG, VMH, KEGG or MetaCyc, so a group may be only a fragment of its pathway.

reaction | equation | compartment | EC | gene rule | PMID
galactoside 2-alpha-L-fucosyltransferase / xyloglucan alpha-(1,2)-fucosyltransferase (FUT1) (FT1) | GDP-L-fucose + Glycan (G00078_c) <=> GDP + Glycan (G04561_c) | cytoplasm | - | FT1 [AT2G03220] | -
R06086_c | GDP-L-fucose + Glycan (G04561_c) <=> GDP + Glycan (G00079_c) | cytoplasm | - | FT1 [AT2G03220] | -
galactoside 2-alpha-L-fucosyltransferase / xyloglucan alpha-(1,2)-fucosyltransferase (FUT1) (FT1) | GDP-L-fucose + Glycan (G00050_c) <=> GDP + Glycan (G00055_c) | cytoplasm | - | FT1 [AT2G03220] | -
galactoside 2-alpha-L-fucosyltransferase / xyloglucan alpha-(1,2)-fucosyltransferase (FUT1) (FT1) | GDP-L-fucose + Glycan (G00051_c) <=> GDP + Glycan (G00052_c) | cytoplasm | - | CALS1 [AT1G05570] or AT1G11880 or AT1G14070 or FUT6 [AT1G14080] or EBS3 [AT1G16900] or EBS1 [AT1G71220] or FUT13 [AT1G71990] or AT1G78800 or FUT2 [AT2G03210] or CALS5 [AT2G13680] or FUT10 [AT2G15350] or FUT5 [AT2G15370] or LEW3 [AT2G40190] or AT2G44660 or GAUT9 [AT3G02350] or QUA1 [AT3G25140] or SQD2 [AT5G01220] or ALG10 [AT5G02410] or AT5G14850 or PNT1 [AT5G22130] or AT5G38460 | -
R06031_c | GDP-L-fucose + Glycan (G00057_c) <=> GDP + Glycan (G00058_c) | cytoplasm | - | FT1 [AT2G03220] | -
galactoside 2-alpha-L-fucosyltransferase / xyloglucan alpha-(1,2)-fucosyltransferase (FUT1) (FT1) | GDP-L-fucose + Glycan (G00067_c) <=> GDP + Glycan (G00071_c) | cytoplasm | - | FT1 [AT2G03220] | -
R06041_c | GDP-L-fucose + Glycan (G00073_c) <=> GDP + Glycan (G00074_c) | cytoplasm | - | FT1 [AT2G03220] | -
galactoside 2-alpha-L-fucosyltransferase / xyloglucan alpha-(1,2)-fucosyltransferase (FUT1) (FT1) | GDP-L-fucose + Glycan (G00037_c) <=> GDP + Glycan (G00044_c) | cytoplasm | - | FT1 [AT2G03220] | -
Galactoside alpha-1,2-L-fucosyltransferase | GDP-L-fucose + Glycan (G00038_c) => GDP + Glycan (G00039_c) | cytoplasm | - | FT1 [AT2G03220] | -

Subsystem: Glycosphingolipid biosynthesis - lacto and neolacto series